Reaction: PMF [side 1] + 6-hydroxynicotinate [side 1] = PMF [side 2] + 6-hydroxynicotinate [side 2]
Mass and charge balanced. Transport between compartments.
Compounds:
- PMF (MNXM01; mnx:PMF), H, charge 1, SMILES [H+]
- 6-hydroxynicotinate (MNXM773; chebi:57664), C6H4NO3, charge -1, SMILES O=C([O-])C1=CC=C(O)N=C1

The same reaction in each source database:
- BiGG: H+ [cytosol] + 6-Hydroxynicotinate [cytosol] = H+ [periplasm] + 6-Hydroxynicotinate [periplasm]

Names: 6 Hydroxy Nicotinic acid transport via proton symport periplasm

Source identifiers: BiGG 6HNACt1pp
MetaNetX MNXR154095
